Organism: Rattus norvegicus (Rat)

Member: Carbohydrate sulfotransferase 1, gene Chst1, UniProt Q5RJQ0, EC 2.8.2.21
  3'-phosphoadenylyl sulfate + keratan = adenosine 3',5'-bisphosphate + keratan 6'-sulfate.
  Location: Golgi apparatus membrane; Single-pass type II membrane protein
  Evidence for the pathway: by similarity

Pathway: Glycan metabolism in Rattus norvegicus (Rat).
